Reaction: O2 + 4-Cresol <-> H2O2 + 4-Hydroxybenzaldehyde (SABIO-RK)

Penicillium simplicissimum: vanillyl-alcohol oxidase (EC 1.1.3.38), VAOA (P56216). Source: Laboratory-evolved vanillyl-alcohol oxidase produces natural vanillin (PMID 15169773).
  - O2 + 4-Cresol => H2O2 + 4-Hydroxybenzaldehyde; recombinant; pH 7.5, 25 °C; concentration(unknown compound) 5e-08 to 1e-06 M, kcat 0.005 s^-1, Km(4-Cresol) 3.1e-05 M
  - O2 + 4-Cresol => H2O2 + 4-Hydroxybenzaldehyde
  - O2 + 4-Cresol => 4-Hydroxybenzaldehyde + H2O2; recombinant; pH 10, 25 °C; concentration(unknown compound) 5e-08 to 1e-06 M, kcat 0 to 0.001 s^-1
  - 4-Cresol + O2 => 4-Hydroxybenzaldehyde + H2O2
  - O2 + 4-Cresol => 4-Hydroxybenzaldehyde + H2O2